Biosynthesis of  in Enterobacter  hormaechei LB3

Organism: Enterobacter  hormaechei LB3 (NCBI taxon 158836)
Biosynthetic class: ribosomal, RiPP (RiPP type Lasso peptide; peptidases WP_046889164.1)
Locus: NZ_LFHB01000019.1, positions 30345-34560. Evidence linking the locus to the compound: Heterologous expression [doi:10.1021/acsinfecdis.2c00446]
Annotation: completeness complete, quality low, entry retired (Missing compound name).

Annotated genes
WP_046889164.1: protease

References: doi:10.1021/acsinfecdis.2c00446